Transferred to 3.4.23.30
EC 3.4.23.6
Class: Hydrolases > Acting on peptide bonds (peptidases) > Aspartic endopeptidases

Comment:
- Transferred entry: now EC 3.4.23.30 pycnoporopepsin

History:
- EC 3.4.23.6 created 1961 as EC 3.4.4.17, transferred 1972 to EC 3.4.23.6, modified 1981, deleted 1992 [EC 3.4.23.7, EC 3.4.23.8, EC 3.4.23.9, EC 3.4.23.10, EC 3.4.99.1, EC 3.4.99.15 and EC 3.4.99.25 all created 1972 and incorporated 1978]
